A drug

Properties
* Formula: C15H21N3OS. HCl
* Exact mass: 327.1172
* Mol weight: 327.87

Efficacy
* Anesthetic (topical), Antiallergic, Antihistaminic

Targets
* HRH1

Pathways of the targets
* Neuroactive ligand-receptor interaction (hsa04080)
* Inflammatory mediator regulation of TRP channels (hsa04750)

This drug is Zolamine hydrochloride (USAN).
KEGG drug D06376

Classification
* Target-based classification of drugs > G Protein-coupled receptors > Rhodopsin family > Histamine > HRH1

Comment
* Component of Otodyne (TN)

Cross-references
* CAS: 1155-03-9
* PubChem: 47208033
* LigandBox: D06376
